MNXR175488: peptidase alpha

Reaction: a [protein] C-terminal glycine (MNXM19734) + H2O (WATER) = glycine (MNXM29) + Peptides (MNXM588971)
Not balanced or not checked.
EC numbers: 3.4.17.4 (Gly-Xaa carboxypeptidase)

The same reaction in each source database:
- ModelSEED rxn19847 (peptidase alpha; GLY-X-CARBOXYPEPTIDASE-RXN.c; Gly-X carboxypeptidase; Gly-Xaa carboxypeptidase; carboxypeptidase S; carboxypeptidase a; glycine carboxypeptidase; yeast carboxypeptidase): H2O + Peptide-C-terminal-Glycines = Glycine + Peptides
